Demethylated antipyrine (Homo sapiens): relations recorded in Recon X
These relations were computed from reaction records, so a cited paper may support only one of the underlying steps.

Demethylated antipyrine is produced from antipyrine [PMID 8110777, 15579107].